ZGLP1 (zinc finger GATA like protein 1)
Homo sapiens, CollecTRI

Content: signed transcription factor to target gene interactions collected from curated and text-mined resources

Targets with no sign in the literature, counted as activated by default (26):
- ACTB (actin beta): ExTRI; PMID 12727110
- ADCY1 (adenylate cyclase 1): ExTRI; PMID 10909973
- APOA1 (apolipoprotein A1): ExTRI; PMID 22901716
- AVP (arginine vasopressin): ExTRI; PMID 22801106
- CRH (corticotropin releasing hormone): ExTRI; PMID 22801106
- EGFR (epidermal growth factor receptor): ExTRI; PMID 16644672
- FFAR1 (free fatty acid receptor 1): ExTRI; PMID 18519800
- FOXA2 (forkhead box A2): ExTRI; PMID 16644672
- GAST (gastrin): ExTRI; PMID 22570716
- GCG (glucagon): ExTRI; PMID 11035202, 12167488, 12401714, 12727110, 15566941, 16522728, 20804731, 23331010
- GIP (gastric inhibitory polypeptide): ExTRI; PMID 18519800, 19841474
- GLP1R (glucagon like peptide 1 receptor): ExTRI; PMID 16423821
- GNLY (granulysin): ExTRI; PMID 7607081
- IAPP (islet amyloid polypeptide): ExTRI; PMID 15566941
- INS (insulin): ExTRI; PMID 10909973, 10924326, 11181533, 11316746, 11872668, 12130581, 12167488, 12193567, 12745665, 15566941, 16079261, 16423821 and 3 more
- KCNJ11 (potassium inwardly rectifying channel subfamily J member 11): ExTRI; PMID 11145575
- MAPK1 (mitogen-activated protein kinase 1): ExTRI; PMID 23331010
- MAPK14 (mitogen-activated protein kinase 14): ExTRI; PMID 11181533
- PAX6 (paired box 6): ExTRI; PMID 19116343
- PDX1 (pancreatic and duodenal homeobox 1): ExTRI; PMID 12437983, 23331010, 23703573
- PIK3R1 (phosphoinositide-3-kinase regulatory subunit 1): ExTRI; PMID 16522728
- PRKACA (protein kinase cAMP-activated catalytic subunit alpha): ExTRI; PMID 11316746
- RIPK1 (receptor interacting serine/threonine kinase 1): ExTRI; PMID 10909973, 12193567
- SCT (secretin): ExTRI; PMID 22570716
- SIRT1 (sirtuin 1): ExTRI; PMID 22013015
- TNF (tumor necrosis factor): ExTRI; PMID 12437983, 18180317
